# preQ1-II regulon

Organism: Lactobacillus rhamnosus GG
Source: RegPrecise 3
Regulator type: RNA regulatory element
Size: 1 genes in 1 operons
Method: comparative genomics reconstruction; positions are relative to the first gene's start codon

Regulated operons:
- queT. Element: GAAAAGTAAACTGGA... at -125 (score 44.6). Genes: queT (LGG_02057): Substrate-specific component QueT (COG4708) of predicted queuosine-regulated ECF transporter.

Biological process: Queuosine biosynthesis
Effector: Pre-queuosine
Regulator family: RF01054
Regulog: preQ1-II - Lactobacillaceae
